Possible Homo sapiens genes, matched automatically to the figure's text: MAPK14, MAPK3, MAPK8, MAPK11, MAPK13, MAPK12, MAPK1, MAPK9, MAPK10, MAK, MAT1A

Caption: Signal transduction pathway of budding yeasts in response to mating pheromones. Mating pheromones, a-factor and α-factor, are secreted from MATa and MATα cells, respectively. Binding of the mating pheromones to a seven-transmembrane, G-protein-coupled receptor (GPCR) on the cell-surface, leads to activation of heterotrimeric G-proteins composed of Gα, Gβ, and Gγ. The activated G-proteins subsequently dissociate into Gα and a Gβγ dimer, and then Gβγ dimer induces activation of the mitogen-activated protein kinase (MAPK) cascade, resulting in mating-responsive gene expression.
Paper: Crossbreeding of Yeasts Domesticated for Fermentation: Infertility Challenges. Nobuo Fukuda. Int J Mol Sci. 2020 Nov;21(21):7985. PMC7662550, F1
Pathway figure: Signal transduction pathway of budding yeasts in response to mating pheromones
